Organism: Rhizobium leguminosarum bv. trifolii (strain WSM2304)

Member: GTP 3',8-cyclase, gene moaA (Rleg2_2025), UniProt B5ZRM8, EC 4.1.99.22
  GTP + AH2 + S-adenosyl-L-methionine = (8S)-3',8-cyclo-7,8-dihydroguanosine 5'-triphosphate + 5'-deoxyadenosine + L-methionine + A + H(+) [RHEA:49576]
  Cofactors: [4Fe-4S] cluster
  Function: Catalyzes the cyclization of GTP to (8S)-3',8-cyclo-7,8-dihydroguanosine 5'-triphosphate.
  Evidence for the pathway: by sequence model

Pathway: molybdopterin biosynthesis (cofactor biosynthesis) in Rhizobium leguminosarum bv. trifolii (strain WSM2304).
